Organism: Gallus gallus (Chicken)

Member: UbiA prenyltransferase domain-containing protein 1, gene UBIAD1, UniProt Q5ZKS8, EC 2.5.1.-, 2.5.1.39
  menadiol + (2E,6E,10E)-geranylgeranyl diphosphate => menaquinol-4 + diphosphate [RHEA:74083]
  all-trans-decaprenyl diphosphate + 4-hydroxybenzoate => 4-hydroxy-3-(all-trans-decaprenyl)benzoate + diphosphate [RHEA:44564]
  Location: Endoplasmic reticulum membrane; Multi-pass membrane protein. Golgi apparatus membrane; Multi-pass membrane protein. Mitochondrion membrane; Multi-pass membrane protein
  Evidence for the pathway: by similarity

Pathway: menaquinone biosynthesis (quinol/quinone metabolism) in Gallus gallus (Chicken).
